Organism: Chromobacterium violaceum ATCC 12472
Source: RegPrecise 3
Regulator type: RNA regulatory element
Size: 2 genes in 1 operons
Method: comparative genomics reconstruction; positions are relative to the first gene's start codon

Regulated operons:
- ribB-ribE. Element: TACGTCTTCGGGGCG... at -279 (score 110.4). Genes: ribB (CV4216): 3,4-dihydroxy-2-butanone 4-phosphate synthase; ribE (CV4217): Riboflavin synthase alpha chain (EC 2.5.1.9).

Regulon: FMN regulon
Biological process: Riboflavin biosynthesis
Effector: Flavin mononucleotide
Regulator family: RF00050
Regulog: FMN - Various betaproteobacteria
